Reaction: 3-Dehydrochenodeoxychollyc acid [side 1] = 3-Dehydrochenodeoxychollyc acid [side 2]
Mass and charge balanced. Transport between compartments.
Compounds:
- 3-Dehydrochenodeoxychollyc acid (MNXM1091750; biggM:3dhcdchol)

The same reaction in each source database:
- BiGG: 3-Dehydrochenodeoxychollyc acid; 7oxo-3alpha-hydroxy-5beta-cholan-24-oic acid [model boundary] = 3-Dehydrochenodeoxychollyc acid; 7oxo-3alpha-hydroxy-5beta-cholan-24-oic acid [cytosol]
- BiGG: 3-Dehydrochenodeoxychollyc acid; 7oxo-3alpha-hydroxy-5beta-cholan-24-oic acid [model boundary] = 3-Dehydrochenodeoxychollyc acid; 7oxo-3alpha-hydroxy-5beta-cholan-24-oic acid [extracellular]

Names: DM 3dhcdchol(c); EX 3dhcdchol(e)

Source identifiers: BiGG DM_3dhcdchol_c, BiGG EX_3dhcdchol_e
MetaNetX MNXR155854
